# HST4 regulon

Organism: Saccharomyces cerevisiae S288c
Source: YEASTRACT+
Targets: 136 genes: 0 with DNA binding evidence, 136 with expression evidence, 0 with both
Sign: positive means that the factor raises the gene's expression

Microarray analysis - WT vs TF Deletion (indirect evidence; Reimand 2010, PMID 20385592). Strain BY4741; S288C; R1158. Condition: Standard YPD conditions Dataset ewxtracted from The Longhorn Array Database (LAD). Transcription factor gene deletion. Genes negatively regulated (85):
PHO5, AIM3, TKL2, YBR144C, YBR224W, YBR232C, SUL1, PHO89, BIK1, UGA4, CYK3, QRI1, AHK1, YDL071C, MLG1, YDR102C, FOB1, RGP1, SIP1, TFB3, STL1, YEA4, YER039C-A, ICP55, ADK2,
DAK2, YFL051C, DCV1, MRX20, ZRT1, KAP114, HOS2, GTS1, SUT1, NUT1, PAN2, PKP2, CGR1, SPR3, UPF3, YGR290W, YGR291C, MED6, MSR1, FKH1, RNR3, IRR1, GTT1, VTH2, MBB1,
SMT1, MLO127, DMO1, MCM22, KKQ8, RRP14, UTP30, UBP11, JLP1, ATG10, ENT4, PEP3, YLR282C, ECI1, NAM2, SPO20, MIH1, YNL017C, FRE4, AIM39, YOR008C-A, IES4, YOR343C, OYE3, YPL102C,
YPL035C, DRS2, YAR070C, SSA3, YBL062W, UGA2, RDH54, GWT1, ZAP1, YFL013W-A

Microarray analysis - WT vs TF Deletion (indirect evidence; Reimand 2010, PMID 20385592). Strain BY4741; S288C; R1158. Condition: Standard YPD conditions Dataset ewxtracted from The Longhorn Array Database (LAD). Transcription factor gene deletion. Genes positively regulated (51):
ECM31, GPX2, TSC10, CPP3, ENA1, STE5, HMO1, HST4, YFL068W, YFR006W, YGL177W, PEX14, MRM2, ARO5, PCP1, YSC83, YHR219W, YAK1, YAE1, BAT2, ADD66, PTR2, ICT1, ERG27, YLR101C,
ARV1, YLR294C, ATG17, CAR2, MRPL4, VMA6, YOX1, YPT7, ABF2, YMR294W-A, PRE5, ADH6, YRF1-6, RFA2, TOS6, PAU6, YOL024W, AKR2, YOR238W, MUM3, VIK1, RRD2, RMI1, SWI1, KAR3,
YPR150W

Systematic name: YDR191W
Product: NAD-dependent histone deacetylase HST4
